Biosynthesis of aurafuron A in Stigmatella aurantiaca DW4/3-1

Organism: Stigmatella aurantiaca DW4/3-1 (NCBI taxon 378806)
Biosynthetic class: PKS, Type I
Locus: AM850130.1. Evidence linking the locus to the compound: Knock-out studies
Annotation: completeness complete, quality questionable.

Compounds
- aurafuron A: C22H34O5, 378.2406 Da; SMILES CC(C)C\C=C(/C)[C@H](O)[C@H](C)\C=C\C=C/[C@@H](O)CC1=C(C)C(=O)C(C)(O)O1; bioactivity: antifungal, cytotoxic, surfactant; database ids npatlas:NPA01119

Assembly line
Module 1 on aufI (PKS modular): ketosynthase - acyltransferase - ketoreductase (stereochemistry A) - dehydratase - enoylreductase - ACP
Module 2 on aufD (PKS modular): ketosynthase - acyltransferase - ketoreductase (stereochemistry B) - ACP
Module 3 on aufD (PKS modular): ketosynthase - acyltransferase - ketoreductase (stereochemistry B) - ACP. iterative
Module 4 on aufF (PKS modular): ketosynthase - acyltransferase - ketoreductase (stereochemistry A) - dehydratase - ACP. iterative
Module 5 on aufF (PKS modular): ketosynthase - acyltransferase - ketoreductase (stereochemistry B) - ACP
Module 6 on aufC (PKS modular): ketosynthase - acyltransferase - ketoreductase (stereochemistry A) - dehydratase - ACP
Module 7 on aufE (PKS modular): ketosynthase - acyltransferase - ketoreductase (stereochemistry A) - enoylreductase - ACP
Module 8 on aufG (PKS modular): ketosynthase - acyltransferase - dehydratase - enoylreductase - ACP

Genes, in cluster order
- CAO98841.1: hypothetical protein. predicted role: regulatory
- CAO98842.1: hypothetical protein. predicted role: biosynthetic, additional; domains Acyl-CoA_dh_M, Acyl-CoA_dh_1
- CAO98843.1: hypothetical protein. predicted role: biosynthetic, additional; domain order CAL_domain
- CAO98844.1: hypothetical protein. domain order Polyketide_cyc2
- aufA (CAO98845.1): cytochrome P450 monooxygenase AufA. role: tailoring; domains p450
- aufB (CAO98846.1): cytochrome P450 monooxygenase AufB. role: tailoring; domains p450
- aufC (CAO98847.1): polyketide synthase AufC. role: scaffold biosynthesis (shown by knock-out); domain order PKS_KS(Hybrid-KS) - PKS_AT - PKS_DH - PKS_KR - ACP
- aufD (CAO98879.1): polyketide synthase AufD. role: scaffold biosynthesis; domain order PKS_KS(Hybrid-KS) - PKS_AT - PKS_DH - PKS_KR - PKS_PP - PKS_KS(Hybrid-KS) - PKS_AT - PKS_KR - PKS_PP
- aufE (CAO98848.1): polyketide synthase AufE. role: scaffold biosynthesis; domain order PKS_KS(Hybrid-KS) - PKS_AT - PKS_ER - PKS_KR - PKS_PP
- aufF (CAO98849.1): polyketide synthase AufF. role: scaffold biosynthesis; domain order PKS_KS(Hybrid-KS) - PKS_AT - PKS_DH - PKS_KR - PKS_PP - PKS_KS(Hybrid-KS) - PKS_AT - PKS_KR - PKS_PP
- aufG (CAO98850.1): polyketide synthase AufG. role: scaffold biosynthesis; domain order PKS_KS(Hybrid-KS) - PKS_AT - PKS_DH2 - PKS_ER - PKS_PP
- aufH (CAO98851.1): cytochrome P450 monooxygenase AufH. role: tailoring; domains p450
- aufI (CAO98852.1): polyketide synthase AufI. role: scaffold biosynthesis; domain order ACP - PKS_KS(Hybrid-KS) - PKS_AT - PKS_AT - PKS_DH - PKS_ER - PKS_KR - ACP
- aufJ (CAO98853.1): monooxygenase AufJ. role: tailoring

References: PMID 17919655